Target: PIWIL2
Organism: Homo sapiens
Identifier: Q8TC59
Protein name: Piwi-like protein 2

Regulation collected from pathway and interaction resources:
1. AR (Androgen receptor) regulates transcription of PIWIL2 [HTRIdb; PMID 20610535]
2. Binding partners, no direction known: DDX4 [HPRD, SPIKE; PMID 14736746]; DICER1 [HPRD, SPIKE; PMID 12906857]

Intercellular roles and location: intracellular